MNXR168983: reaction in the MetaNetX namespace

Reaction: pseudouridine in 5S rRNA = uridine in 5S rRNA
Not balanced or not checked.
Compounds:
- pseudouridine in 5S rRNA (MNXM1090359; rheaG:11730)
- uridine in 5S rRNA (MNXM1090360; rheaG:11731)

The same reaction in each source database:
- Rhea 47036: uridine in 5S rRNA = pseudouridine in 5S rRNA
